acetoacetate degradation (to acetyl CoA) (MetaCyc pathway)

4 reactions in ModelSEED biochemistry, ordered through shared intermediates.

1. CoA => 2 Acetyl-CoA
  unnamed reaction, rxn43338
2. 2 Acetyl-CoA <=> CoA + Acetoacetyl-CoA
  Acetyl-CoA:acetyl-CoA C-acetyltransferase, rxn00178; EC 2.3.1.9; dG'0 5.7 +/- 0.6 kcal/mol (openTECR)
3. Acetate + Acetoacetyl-CoA <=> Acetyl-CoA + Acetoacetate
  Acetoacetyl-CoA:acetate CoA-transferase, rxn00990; EC 2.8.3.-, 2.8.3.8; dG'0 -1.2 +/- 0.0 kcal/mol (openTECR)
4. Acetate => Acetyl-CoA + Acetoacetate
  unnamed reaction, rxn44633

Classes: Fermentation of Pyruvate; ; Fatty Acid and Lipid Degradation; Generation of Precursor Metabolite and Energy; Degradation/Utilization/Assimilation

Contained in: pyruvate fermentation to acetone; superpathway of Clostridium acetobutylicum solventogenic fermentation; superpathway of Clostridium acetobutylicum acidogenic and solventogenic fermentation